# UBX domain-containing protein 2B
KEGG ortholog K24347
Symbol: UBXN2B

Functional classification
KEGG Orthology (KO) > Brite Hierarchies > Protein families: genetic information processing > Membrane trafficking
Membrane trafficking > SNARE > SNARE associated proteins > Others

Genes in model organisms
Homo sapiens (human): UBXN2B
Mus musculus (house mouse): Ubxn2b
Rattus norvegicus (rat): Ubxn2b

References
Uchiyama K et al. p37 is a p97 adaptor required for Golgi and ER biogenesis in interphase and at the end of mitosis. Dev Cell 11:803-16 (2006) doi:10.1016/j.devcel.2006.10.016
